A biochemical reaction

[Equation]
O-Phospho-L-serine + Hydrogen sulfide <=> L-Cysteine + Orthophosphate

[Compounds]
* Orthophosphate (C00009, H3PO4)
* L-Cysteine (C00097, C3H7NO2S)
* Hydrogen sulfide (C00283, H2S)
* O-Phospho-L-serine (C01005, C3H8NO6P)

[Substrate-product pairs]
* L-Cysteine / Hydrogen sulfide (RC02814)
* L-Cysteine / O-Phospho-L-serine (RC02948)

[Pathways]
* Cysteine and methionine metabolism (map00270)
* Metabolic pathways (map01100)
* Biosynthesis of amino acids (map01230)

Name of this reaction: O-phospho-L-serine:hydrogen-sulfide 2-amino-2-carboxyethyltransferase
KEGG reaction R07274

[Enzymes]
* 4.2.99.9 Transferred to (EC 2.5.1.47)
* O-phosphoserine sulfhydrylase (EC 2.5.1.65)

[Orthologs]
* cysteine synthase (cysK, K01738): budding yeast MCY1; Arabidopsis AT1G55880, OASB, CYSD1, OASA2, OASC, OASA1, CYSD2, DES1; E. coli cysK
* cysteine synthase / O-phosphoserine sulfhydrylase / cystathionine beta-synthase (cysO, K10150)

[Cross-references]
* RHEA: 10255
